MNXR197506: reaction in the MetaNetX namespace

Reaction: (5E)-3-imino-4-sulfanyl-5-(sulfanylmethylidene)pyrrolidin-2-one (MNXM1370833) + H(+) (MNXM1) = dithioholothin (MNXM163358)
Mass and charge balanced.

The same reaction in each source database:
- ModelSEED rxn45457: (5E)-3-imino-4-sulfanyl-5-(sulfanylmethylidene)pyrrolidin-2-one = H+ + dithioholothin
